An enzyme

Reaction
* L-glutamine + 3-amino-2,3-dideoxy-scyllo-inosose = 2-oxoglutaramate + 2-deoxystreptamine

Reactions in KEGG
* 3-Amino-2,3-dideoxy-scyllo-inosose + L-Glutamine <=> 2-Deoxystreptamine + 2-Oxoglutaramate (R08891)

Substrates
* L-glutamine; 3-amino-2,3-dideoxy-scyllo-inosose

Products
* 2-oxoglutaramate; 2-deoxystreptamine

Pathways
* Neomycin, kanamycin and gentamicin biosynthesis (map00524)
* Biosynthesis of secondary metabolites (map01110)

This enzyme is L-glutamine:3-amino-2,3-dideoxy-scyllo-inosose aminotransferase.
EC 2.6.1.101
Class: Transferases > Transferring nitrogenous groups > Transaminases
Systematic name: L-glutamine:5-amino-2,3,4-trihydroxycyclohexanone aminotransferase

Comment
* Involved in the biosynthetic pathways of several clinically important aminocyclitol antibiotics, including kanamycin, butirosin, neomycin and ribostamycin. Also catalyses EC 2.6.1.100, L-glutamine:2-deoxy-scyllo-inosose aminotransferase.

Orthologs
* L-glutamine:2-deoxy-scyllo-inosose/3-amino-2,3-dideoxy-scyllo-inosose aminotransferase (btrR, neoB, K13547)

History
* EC 2.6.1.101 created 2013

References
* Huang F et al. The neomycin biosynthetic gene cluster of Streptomyces fradiae NCIMB 8233: characterisation of an aminotransferase involved in the formation of 2-deoxystreptamine. Org Biomol Chem 3:1410-8 (2005) PMID:15827636
* Kudo F et al. Biosynthesis of 2-deoxystreptamine by three crucial enzymes in Streptomyces fradiae NBRC 12773. J Antibiot (Tokyo) 58:766-74 (2005) PMID:16506694
